Organism: Mus musculus
Source: PhosphoSitePlus regulatory sites

Modified sites with a known effect (1):
- Y867 phosphorylation: QDKESIIyINTQLLE | function: phosphorylation | process: exocytosis, altered | note: regulates phagocytosis and Y861 phosphorylation  of FAK, and Akt activation | PMID 18039660

Protein: Mertk (MER proto-oncogene tyrosine kinase)
Protein type: EC 2.7.10.1; KINASE; Kinase, protein; Membrane protein, integral; Oncoprotein; Protein kinase, TK; Protein kinase, tyrosine (receptor)
UniProt: Q60805
